MNXR193871: reaction in the MetaNetX namespace

Reaction: methylarsonous acid [side 1] = methylarsonous acid [side 2]
Mass and charge balanced. Transport between compartments.
Compounds:
- methylarsonous acid (MNXM732490; chebi:17826), CH5AsO2, charge 0, SMILES [H]O[As](O[H])C([H])([H])[H]

The same reaction in each source database:
- MetaCyc RXN-22386: methylarsonous acid [outside] => methylarsonous acid [inside]
